Regulator: FGFR1 (fibroblast growth factor receptor 1)
Species: Homo sapiens
Database: CollecTRI2
Regulator class: candidate transcription cofactor
Content: signed links from curated resources and from text mining of abstracts (ExTRI2); counts in brackets are statements of an increase or a decrease

Activated targets (146):
- ABCB1 (ATP binding cassette subfamily B member 1): ExTRI2; PMID 27367030
- ACE2 (angiotensin converting enzyme 2): ExTRI2; PMID 28993502
- ACP5 (acid phosphatase 5, tartrate resistant): ExTRI2; PMID 19800312
- ADAMTS5 (ADAM metallopeptidase with thrombospondin type 1 motif 5): ExTRI2 (3 up, 0 down); PMID 29691281, 21835001
- ADIPOQ (adiponectin, C1Q and collagen domain containing): ExTRI2 (2 up, 0 down); PMID 26288846
- AFP (alpha fetoprotein): ExTRI2; PMID 12382948
- AKT1 (AKT serine/threonine kinase 1): ExTRI2 (12 up, 1 down); PMID 23376645, 17696196, 37539567, 24743893, 23059005, 26359452, 27029060, 22247553 and 6 more
- AREG (amphiregulin): ExTRI2; PMID 21868365
- AURKA (aurora kinase A): ExTRI2; PMID 31416846
- BAX (BCL2 associated X, apoptosis regulator): ExTRI2; PMID 17559077
- BCL2 (BCL2 apoptosis regulator): ExTRI2 (2 up, 0 down); PMID 31671754, 17559077
- BCL2L1 (BCL2 like 1): ExTRI2; PMID 11039909
- BDNF (brain derived neurotrophic factor): ExTRI2; PMID 16269011
- BMPR2 (bone morphogenetic protein receptor type 2): ExTRI2; PMID 26535780
- CCN2 (cellular communication network factor 2): ExTRI2; PMID 30866584
- CCND1 (cyclin D1): ExTRI2 (3 up, 1 down); PMID 32557854, 19009564, 32105707, 32966879, 32380883
- CD274 (CD274 molecule): ExTRI2 (6 up, 1 down); PMID 35985510, 33171331, 35870429, 37666053, 33984662
- CD34 (CD34 molecule): ExTRI2; PMID 27773739
- CDH2 (cadherin 2): ExTRI2 (4 up, 1 down); PMID 28987541, 22791819, 34438248, 31312021
- CDH22 (cadherin 22): ExTRI2; PMID 21761482
- CDK6 (cyclin dependent kinase 6): ExTRI2; PMID 30167080
- CEBPA (CCAAT enhancer binding protein alpha): ExTRI2; PMID 36785790
- CLDN5 (claudin 5): ExTRI2; PMID 37539567
- COL10A1 (collagen type X alpha 1 chain): ExTRI2; PMID 29691281
- CREB1 (cAMP responsive element binding protein 1): ExTRI2; PMID 25923916, 12614330
- CREBBP (CREB binding lysine acetyltransferase): ExTRI2; PMID 12614330
- CX3CL1 (C-X3-C motif chemokine ligand 1): ExTRI2; PMID 23029290
- CXCL14 (C-X-C motif chemokine ligand 14): ExTRI2; PMID 35439170
- CXCL8 (C-X-C motif chemokine ligand 8): ExTRI2 (2 up, 0 down); PMID 34408157, 29085059
- CXCR4 (C-X-C motif chemokine receptor 4): ExTRI2; PMID 24256728
- DCX (doublecortin): ExTRI2; PMID 23874817
- DNMT1 (DNA methyltransferase 1): ExTRI2 (3 up, 0 down); PMID 31628193
- DUSP6 (dual specificity phosphatase 6): ExTRI2; PMID 15255957
- EGFR (epidermal growth factor receptor): ExTRI2; PMID 30639621
- EGR1 (early growth response 1): ExTRI2; PMID 29266852
- EIF2AK3 (eukaryotic translation initiation factor 2 alpha kinase 3): ExTRI2 (2 up, 0 down); PMID 30838090, 30875802
- ENG (endoglin): ExTRI2; PMID 36002765
- EPHB1 (EPH receptor B1): ExTRI2 (2 up, 0 down); PMID 15277532, 18400405
- EPHB2 (EPH receptor B2): ExTRI2 (3 up, 1 down); PMID 19047466, 24848261, 15625285
- EREG (epiregulin): ExTRI2 (3 up, 0 down); PMID 21868365, 28751448, 30770492
- ETV2 (ETS variant transcription factor 2): ExTRI2; PMID 32910224
- EYA1 (EYA transcriptional coactivator and phosphatase 1): ExTRI2; PMID 21128305
- FAP (fibroblast activation protein alpha): ExTRI2; PMID 35951441
- FARSA (phenylalanyl-tRNA synthetase subunit alpha): ExTRI2; PMID 30200598
- FGF2 (fibroblast growth factor 2): ExTRI2 (3 up, 0 down); PMID 12746216, 30417619, 37160564, 12626345, 15934314, 10533610, 17478553, 30200598
- FGF21 (fibroblast growth factor 21): ExTRI2; PMID 24498293
- FGF23 (fibroblast growth factor 23): ExTRI2 (15 up, 1 down); PMID 26311115, 25089825, 34458594, 27837149, 26464698, 25752607, 31097591, 32140858 and 5 more
- FGFRL1 (fibroblast growth factor receptor like 1): ExTRI2; PMID 28923346
- FN1 (fibronectin 1): ExTRI2 (2 up, 0 down); PMID 30725211, 27893433
- FOS (Fos proto-oncogene, AP-1 transcription factor subunit): ExTRI2 (4 up, 0 down); PMID 16188231, 8307953, 29266852, 9113418
- FOXQ1 (forkhead box Q1): ExTRI2 (5 up, 0 down); PMID 36778115
- FRS2 (fibroblast growth factor receptor substrate 2): ExTRI2 (2 up, 1 down); PMID 9632759, 26942290, 33772015, 25295214, 21765395, 27029060, 12026167
- GALNT3 (polypeptide N-acetylgalactosaminyltransferase 3): ExTRI2 (2 up, 0 down); PMID 31097591, 34458594, 32140858
- GDNF (glial cell derived neurotrophic factor): ExTRI2; PMID 30348976
- GLI2 (GLI family zinc finger 2): ExTRI2 (2 up, 0 down); PMID 30167084, 26936993
- GNRH1 (gonadotropin releasing hormone 1): ExTRI2 (10 up, 0 down); PMID 35833364, 31361780, 20553372, 32452569, 22278983, 18566132, 28778954, 8641214 and 2 more
- GPHN (gephyrin): ExTRI2; PMID 21576239
- HGF (hepatocyte growth factor): ExTRI2 (4 up, 0 down); PMID 29558956, 22683780
- ID1 (inhibitor of DNA binding 1): ExTRI2; PMID 24937430
- IGF1R (insulin like growth factor 1 receptor): ExTRI2; PMID 33007330
- IL2 (interleukin 2): ExTRI2; PMID 12121226
- INS (insulin): ExTRI2; PMID 10555816, 30217817
- IRAK1 (interleukin 1 receptor associated kinase 1): ExTRI2; PMID 34906138
- IRS1 (insulin receptor substrate 1): ExTRI2; PMID 33007330
- IRS4 (insulin receptor substrate 4): ExTRI2; PMID 19410646
- JAG1 (jagged canonical Notch ligand 1): ExTRI2; PMID 24651014
- JUN (Jun proto-oncogene, AP-1 transcription factor subunit): ExTRI2 (2 up, 0 down); PMID 11257130, 9113418
- KLB (klotho beta): ExTRI2 (2 up, 0 down); PMID 30972974
- KRT14 (keratin 14): ExTRI2; PMID 23097355
- LAD1 (ladinin 1): ExTRI2 (2 up, 0 down); PMID 34774481
- LEF1 (lymphoid enhancer binding factor 1): ExTRI2; PMID 15255957
- LEPROT (leptin receptor overlapping transcript): ExTRI2; PMID 23940039
- LEPROTL1 (leptin receptor overlapping transcript like 1): ExTRI2; PMID 23940039
- LMO2 (LIM domain only 2): ExTRI2; PMID 32910224
- MAP4K4 (mitogen-activated protein kinase kinase kinase kinase 4): ExTRI2; PMID 28771231
- MAPK1 (mitogen-activated protein kinase 1): ExTRI2 (4 up, 0 down); PMID 16387627, 27029060, 9209076, 12604616, 33019495, 23059005
- MAPK8 (mitogen-activated protein kinase 8): ExTRI2; PMID 33019495
- MDM2 (MDM2 proto-oncogene): ExTRI2; PMID 20432442
- MKI67 (marker of proliferation Ki-67): ExTRI2; PMID 31671754
- MMP13 (matrix metallopeptidase 13): ExTRI2 (7 up, 2 down); PMID 21835001, 29691281, 22833219, 26279428, 34438248, 36153352
- MMP14 (matrix metallopeptidase 14): ExTRI2 (2 up, 0 down); PMID 14673954, 22036563
- MMP2 (matrix metallopeptidase 2): ExTRI2; PMID 34438248
- MMP26 (matrix metallopeptidase 26): ExTRI2 (5 up, 0 down); PMID 25566961, 31485617
- MMP3 (matrix metallopeptidase 3): ExTRI2; PMID 34438248
- MMP9 (matrix metallopeptidase 9): ExTRI2 (4 up, 0 down); PMID 20145039, 19800312, 22791819, 34913237
- MTOR (mechanistic target of rapamycin kinase): ExTRI2; PMID 30167080
- MYL2 (myosin light chain 2): ExTRI2; PMID 10533610
- NBN (nibrin): ExTRI2; PMID 17431132
- NOS3 (nitric oxide synthase 3): ExTRI2; PMID 31255518
- NOTCH3 (notch receptor 3): ExTRI2; PMID 30725211
- NR1D1 (nuclear receptor subfamily 1 group D member 1): ExTRI2; PMID 34057573
- NRG1 (neuregulin 1): ExTRI2 (2 up, 0 down); PMID 36357571, 36670196
- NTRK2 (neurotrophic receptor tyrosine kinase 2): ExTRI2; PMID 16269011
- OLIG2 (oligodendrocyte transcription factor 2): ExTRI2; PMID 7715438
- ONECUT2 (one cut homeobox 2): ExTRI2; PMID 34839358
- PCNA (proliferating cell nuclear antigen): ExTRI2; PMID 31671754
- PECAM1 (platelet and endothelial cell adhesion molecule 1): ExTRI2 (2 up, 0 down); PMID 36002765, 27773739
- PFKFB2 (6-phosphofructo-2-kinase/fructose-2,6-biphosphatase 2): ExTRI2; PMID 37875162
- PLA2G1B (phospholipase A2 group IB): ExTRI2 (2 up, 0 down); PMID 9690510, 10497874
- PLA2G4A (phospholipase A2 group IVA): ExTRI2; PMID 10497874
- PLAU (plasminogen activator, urokinase): ExTRI2 (10 up, 0 down); PMID 9880324, 15333041, 9442043, 12370824
- PLCG1 (phospholipase C gamma 1): ExTRI2 (3 up, 0 down); PMID 32973083, 15050920, 35708309, 26896280, 10497874
- PPARG (peroxisome proliferator activated receptor gamma): ExTRI2 (2 up, 0 down); PMID 29648978
- PRAP1 (proline rich acidic protein 1): ExTRI2; PMID 22791819
- PRKCD (protein kinase C delta): ExTRI2; PMID 22488450
- PTGS2 (prostaglandin-endoperoxide synthase 2): ExTRI2 (4 up, 0 down); PMID 19393083, 17478553, 22701738, 20092633
- RAC1 (Rac family small GTPase 1): ExTRI2; PMID 22751148
- RBL2 (RB transcriptional corepressor like 2): ExTRI2; PMID 32973083
- RHOA (ras homolog family member A): ExTRI2; PMID 30413411
- RPS6KA1 (ribosomal protein S6 kinase A1): ExTRI2; PMID 15117958
- RPS6KB1 (ribosomal protein S6 kinase B1): ExTRI2 (2 up, 0 down); PMID 9287347
- S100A4 (S100 calcium binding protein A4): ExTRI2; PMID 33946884
- SDC1 (syndecan 1): ExTRI2; PMID 17901128
- SERPINB2 (serpin family B member 2): ExTRI2 (2 up, 0 down); PMID 16410451
- SERPINF1 (serpin family F member 1): ExTRI2; PMID 27615739
- SLTM (SAFB like transcription modulator): ExTRI2; PMID 30140389
- SNAI1 (snail family transcriptional repressor 1): ExTRI2 (3 up, 0 down); PMID 11703922, 34438248, 30725211, 27893433
- SNAI2 (snail family transcriptional repressor 2): ExTRI2; PMID 22791819
- SOX2 (SRY-box transcription factor 2): ExTRI2 (3 up, 0 down); PMID 29858603, 24465223
- SOX9 (SRY-box transcription factor 9): ExTRI2; PMID 10655493
- SPP1 (secreted phosphoprotein 1): ExTRI2 (5 up, 0 down); PMID 12176960, 14559809
- SPRY1 (sprouty RTK signaling antagonist 1): ExTRI2 (2 up, 0 down); PMID 16172976, 37138777
- SRC (SRC proto-oncogene, non-receptor tyrosine kinase): ExTRI2 (3 up, 0 down); PMID 22781593, 16631103
- STAT3 (signal transducer and activator of transcription 3): ExTRI2 (2 up, 0 down); PMID 34645505, 35859077
- STAT5A (signal transducer and activator of transcription 5A): ExTRI2 (3 up, 0 down); PMID 34719574, 22781593
- STC1 (stanniocalcin 1): ExTRI2; PMID 18164591
- TACR1 (tachykinin receptor 1): ExTRI2; PMID 16154193
- TBX1 (T-box transcription factor 1): ExTRI2 (6 up, 0 down); PMID 11703922, 35985510, 27893433
- TBX3 (T-box transcription factor 3): ExTRI2 (2 up, 0 down); PMID 15255957
- TBX6 (T-box transcription factor 6): ExTRI2; PMID 11703922
- TH (tyrosine hydroxylase): ExTRI2 (4 up, 0 down); PMID 23874817, 16039006, 16524369, 17988653
- TJP1 (tight junction protein 1): ExTRI2; PMID 37539567
- TNF (tumor necrosis factor): ExTRI2; PMID 1940613
- TNFAIP3 (TNF alpha induced protein 3): ExTRI2 (2 up, 0 down); PMID 30111373
- TNFSF10 (TNF superfamily member 10): ExTRI2; PMID 31297857
- TP53 (tumor protein p53): ExTRI2; PMID 26250908
- TUBB3 (tubulin beta 3 class III): ExTRI2 (3 up, 1 down); PMID 23933384, 24014683, 24348834
- TWIST1 (twist family bHLH transcription factor 1): ExTRI2 (2 up, 0 down); PMID 30167084, 22791819
- UCP1 (uncoupling protein 1): ExTRI2 (3 up, 0 down); PMID 29593555, 29266852, 33826782
- VEGFA (vascular endothelial growth factor A): ExTRI2 (5 up, 0 down); PMID 25735814, 29970903, 36002765
- VEGFC (vascular endothelial growth factor C): ExTRI2 (2 up, 0 down); PMID 23377549
- VIM (vimentin): ExTRI2 (3 up, 0 down); PMID 22791819, 34438248, 30725211
- VIP (vasoactive intestinal peptide): ExTRI2; PMID 26903947
- YAP1 (Yes1 associated transcriptional regulator): ExTRI2 (3 up, 0 down); PMID 35870429, 29452146
- ZEB1 (zinc finger E-box binding homeobox 1): ExTRI2 (6 up, 0 down); PMID 31682640, 30167084, 7715438, 31434712, 22791819
- ZEB2 (zinc finger E-box binding homeobox 2): ExTRI2; PMID 30725211

Repressed targets (63):
- ABCC8 (ATP binding cassette subfamily C member 8): ExTRI2; PMID 27786288
- ACAN (aggrecan): ExTRI2 (0 up, 2 down); PMID 21835001, 29691281
- ACTA1 (actin alpha 1, skeletal muscle): ExTRI2; PMID 29873400
- ACTA2 (actin alpha 2, smooth muscle): ExTRI2; PMID 19339244
- AR (androgen receptor): ExTRI2; PMID 21446013
- ATF4 (activating transcription factor 4): ExTRI2; PMID 37280363
- BBC3 (BCL2 binding component 3): ExTRI2 (0 up, 2 down); PMID 28968756, 33082322
- BCL2L11 (BCL2 like 11): ExTRI2 (0 up, 2 down); PMID 32873635, 28968756
- BECN1 (beclin 1): ExTRI2; PMID 28558758
- BGLAP (bone gamma-carboxyglutamate protein): ExTRI2; PMID 28537241, 26375424
- BMP2 (bone morphogenetic protein 2): ExTRI2; PMID 28980322, 12893744
- CASP9 (caspase 9): ExTRI2; PMID 22791819
- CCL2 (C-C motif chemokine ligand 2): ExTRI2 (1 up, 1 down); PMID 25843682, 16709940
- CCNB1 (cyclin B1): ExTRI2; PMID 34831231
- CCND3 (cyclin D3): ExTRI2; PMID 34831231
- CDC25C (cell division cycle 25C): ExTRI2; PMID 34831231
- CDH1 (cadherin 1): ExTRI2 (0 up, 2 down); PMID 11703922, 22791819, 27893433
- CDH5 (cadherin 5): ExTRI2; PMID 18164704
- CDK1 (cyclin dependent kinase 1): ExTRI2 (1 up, 1 down); PMID 26648125, 34831231
- CDKN1A (cyclin dependent kinase inhibitor 1A): ExTRI2 (1 up, 2 down); PMID 23939995, 26250908
- CDKN1B (cyclin dependent kinase inhibitor 1B): ExTRI2 (0 up, 3 down); PMID 19009564, 23939995
- CDX2 (caudal type homeobox 2): ExTRI2; PMID 30552867
- CFTR (CF transmembrane conductance regulator): ExTRI2; PMID 25825526
- CHKA (choline kinase alpha): ExTRI2; PMID 34985768
- CTNNB1 (catenin beta 1): ExTRI2 (1 up, 1 down); PMID 37268269, 25923916, 27893433
- CYP27B1 (cytochrome P450 family 27 subfamily B member 1): ExTRI2; PMID 34778257
- DCTN6 (dynactin subunit 6): ExTRI2 (0 up, 2 down); PMID 23939995
- E2F1 (E2F transcription factor 1): ExTRI2; PMID 34831231
- ESR1 (estrogen receptor 1): ExTRI2 (0 up, 2 down); PMID 33783288
- FGFR2 (fibroblast growth factor receptor 2): ExTRI2; PMID 26906157
- FGFR3 (fibroblast growth factor receptor 3): ExTRI2 (0 up, 5 down); PMID 21835001, 16815385, 15558020, 22833219
- FOXM1 (forkhead box M1): ExTRI2; PMID 30167084, 30909436
- FOXN3 (forkhead box N3): ExTRI2; PMID 30167084
- FSTL1 (follistatin like 1): ExTRI2; PMID 30785065
- HAND2 (heart and neural crest derivatives expressed 2): ExTRI2; PMID 12893744
- HIF1A (hypoxia inducible factor 1 subunit alpha): ExTRI2 (2 up, 1 down); PMID 26896280, 22735182
- IL17RD (interleukin 17 receptor D): ExTRI2; PMID 32389901
- KRT18 (keratin 18): ExTRI2; PMID 22791819
- LDHB (lactate dehydrogenase B): ExTRI2; PMID 29891507
- LPA (lipoprotein(a)): ExTRI2 (0 up, 3 down); PMID 24700140
- MYC (MYC proto-oncogene, bHLH transcription factor): ExTRI2 (1 up, 1 down); PMID 29720732, 31628193
- NFE2L2 (NFE2 like bZIP transcription factor 2): ExTRI2; PMID 30022432
- NKX2-5 (NK2 homeobox 5): ExTRI2; PMID 12893744
- OCLN (occludin): ExTRI2 (1 up, 1 down); PMID 37539567, 22791819
- PDX1 (pancreatic and duodenal homeobox 1): ExTRI2; PMID 16326079
- PGR (progesterone receptor): ExTRI2; PMID 20179196
- PIK3R1 (phosphoinositide-3-kinase regulatory subunit 1): ExTRI2; PMID 7715866
- PLK1 (polo like kinase 1): ExTRI2; PMID 33685992
- PROM1 (prominin 1): ExTRI2; PMID 24348834
- PTN (pleiotrophin): ExTRI2; PMID 17875810
- RB1 (RB transcriptional corepressor 1): ExTRI2; PMID 34831231
- ROCK2 (Rho associated coiled-coil containing protein kinase 2): ExTRI2 (0 up, 3 down); PMID 36969192
- RUNX2 (RUNX family transcription factor 2): ExTRI2 (2 up, 4 down); PMID 18459126, 10942429, 28980322, 17521241, 29691281, 32662771, 28537241
- SHH (sonic hedgehog signaling molecule): ExTRI2 (1 up, 1 down); PMID 16120640, 12893744, 16207751, 36094016
- SLC17A3 (solute carrier family 17 member 3): ExTRI2; PMID 34778257
- SLC30A8 (solute carrier family 30 member 8): ExTRI2; PMID 27786288
- SLC34A1 (solute carrier family 34 member 1): ExTRI2; PMID 34778257, 19515808
- SLC34A3 (solute carrier family 34 member 3): ExTRI2 (0 up, 2 down); PMID 34778257, 24259513, 19515808
- SPRY2 (sprouty RTK signaling antagonist 2): ExTRI2; PMID 32389901
- SPRY4 (sprouty RTK signaling antagonist 4): ExTRI2; PMID 32389901
- TAGLN (transgelin): ExTRI2; PMID 19339244
- TRPC6 (transient receptor potential cation channel subfamily C member 6): ExTRI2; PMID 28993502
- VDR (vitamin D receptor): ExTRI2 (0 up, 2 down); PMID 36031072, 26839680

Targets with no sign in the literature, given a positive sign by the database's default rules (38):
- LSM1 (LSM1 homolog, mRNA degradation associated): ExTRI2; PMID 26905262
- FLT3 (fms related receptor tyrosine kinase 3): ExTRI2; PMID 35906694
- PLAUR (plasminogen activator, urokinase receptor): ExTRI2; PMID 15282342
- PRL (prolactin): ExTRI2; PMID 10810308
- BMP4 (bone morphogenetic protein 4): ExTRI2; PMID 12421715, 12893744, 17696196
- GCGR (glucagon receptor): ExTRI2; PMID 10652257
- NPY (neuropeptide Y): ExTRI2; PMID 32332158
- AGRP (agouti related neuropeptide): ExTRI2; PMID 32332158
- FGFR4 (fibroblast growth factor receptor 4): ExTRI2; PMID 1385111
- FGF7 (fibroblast growth factor 7): ExTRI2; PMID 12421715, 35806092
- FGF10 (fibroblast growth factor 10): ExTRI2; PMID 12421715
- RANBP2 (RAN binding protein 2): ExTRI2; PMID 23041776
- PVALB (parvalbumin): ExTRI2; PMID 25116473, 28439461
- NANOG (Nanog homeobox): ExTRI2; PMID 28552559
- ANGPT2 (angiopoietin 2): ExTRI2; PMID 17297442
- GREM1 (gremlin 1, DAN family BMP antagonist): ExTRI2; PMID 35624341
- NOG (noggin): ExTRI2; PMID 17696196
- ANGPT1 (angiopoietin 1): ExTRI2; PMID 17297442
- BMP7 (bone morphogenetic protein 7): ExTRI2; PMID 12421715
- KIT (KIT proto-oncogene, receptor tyrosine kinase): ExTRI2; PMID 35906694
- INPPL1 (inositol polyphosphate phosphatase like 1): ExTRI2; PMID 30228226
- NFASC (neurofascin): ExTRI2; PMID 19666467
- ANXA2 (annexin A2): ExTRI2; PMID 25244316
- FLRT1 (fibronectin leucine rich transmembrane protein 1): ExTRI2; PMID 20421966
- CRK (CRK proto-oncogene, adaptor protein): ExTRI2; PMID 10464310
- KDR (kinase insert domain receptor): ExTRI2; PMID 15020678
- FGF1 (fibroblast growth factor 1): ExTRI2; PMID 12421715
- NLGN1 (neuroligin 1): ExTRI2; PMID 35562616
- KL (klotho): ExTRI2; PMID 28993502
- PPARGC1A (PPARG coactivator 1 alpha): ExTRI2; PMID 22174314
- ADAMDEC1 (ADAM like decysin 1): ExTRI2; PMID 31434712
- KCNH8 (potassium voltage-gated channel subfamily H member 8): ExTRI2; PMID 32966879
- BAG4 (BAG cochaperone 4): ExTRI2; PMID 26905262
- MUC5AC (mucin 5AC, oligomeric mucus/gel-forming): ExTRI2; PMID 34636482
- BMP1 (bone morphogenetic protein 1): ExTRI2; PMID 25923916
- NODAL (nodal growth differentiation factor): ExTRI2; PMID 12893744
- OPA1 (OPA1 mitochondrial dynamin like GTPase): ExTRI2; PMID 37156793
- FGF3 (fibroblast growth factor 3): ExTRI2; PMID 12421715
